NFKBIA: innate immunity interactions
Curated in InnateDB. Organism: Homo sapiens.

- JUN physically associates with NFKBIA promoter (physical association; NFKBIA DNA). chromatin immunoprecipitation assay, lymphoma cell line, PMID 12208876
- KLF6 physically associates with NFKBIA promoter (physical association; NFKBIA DNA). chromatin immunoprecipitation assay, epithelial cell, colorectal cancer cell line, PMID 24634218
- NFKB1 physically associates with NFKBIA (physical association; NFKBIA DNA, NFKB1 DNA). anti bait coimmunoprecipitation, bronchial smooth muscle cell, bronchus, PMID 21719482
- RELA physically associates with NFKBIA (physical association; NFKBIA DNA). anti bait coimmunoprecipitation, bronchial smooth muscle cell, bronchus, PMID 21719482
- RELA physically associates with NFKBIA promoter (physical association; NFKBIA DNA). chromatin immunoprecipitation assay, epithelial cell, colorectal cancer cell line, PMID 24634218
- RELA physically associates with NFKBIA promoter (physical association; NFKBIA DNA). chromatin immunoprecipitation assay, lymphoma cell line, PMID 12208876
- VDR physically associates with NFKBIA gene (physical association; NFKBIA DNA). chromatin immunoprecipitation assay, monocyte, peripheral blood, PMID 24185200